Schematic respresentation of anterograde and retrograde trafficking pathways for KCa2.x (left) and KCa3.1 (right) channels
Trafficking of intermediate (KCa3.1) and small (KCa2.x) conductance, Ca2+-activated K+ channels: A novel target for medicinal chemistry efforts?. Corina M. Balut, et al. ChemMedChem. ;7(10):1741-1755. PMC3455125, F4

Schematic respresentation of anterograde and retrograde trafficking pathways for KCa2.x (left) and KCa3.1 (right) channels. The important motifs and regulatory proteins in channel assembly are illustrated. The molecular determinants of the forward trafficking of KCa channels are not fully determined at this time. Once at the plasma membrane, KCa2.x channels reside in caveolae. KCa2.3 is endocytosed in a dynamin and Rab5-dependent manner, after which KCa2.3 enters a recycling endosome (RE) compartment and is returned to the plasma membrane in a Rab35/EPI64C/RME-1 dependent manner. In contrast, KCa3.1 undergoes clathrin-mediated endocytosis and is rapidly targeted for lysosomal degradation via an ESCRT- and Rab7- dependent pathway. Ubiquitylation (Ub) mediates the targeting of membrane KCa3.1 to the lysosomes and USP8 regulates the rate of KCa3.1 degradation by deubiquitylating KCa3.1 prior to lysosomal delivery. CAM=calmodulin; MVB=multivesicular bodies. See text for additional details.

Text mining of the figure suggests these Mus musculus genes: Rab35, Usp8, Rab7
